# GCNT1
Organism: Homo sapiens
Identifier: Q02742
Protein name: Beta-1,3-galactosyl-O-glycosyl-glycoprotein beta-1,6-N-acetylglucosaminyltransferase

Regulation collected from pathway and interaction resources:
- PRKCB (Protein kinase C beta type) acts on GCNT1 [HPRD, PhosphoPoint; PMID 12765965]
- SP1 (Transcription factor Sp1) activates GCNT1 [SPIKE; PMID 17530395]
- AR (Androgen receptor) regulates transcription of GCNT1 [HTRIdb; PMID 20610535]
- FOXP3 (Forkhead box protein P3) regulates transcription of GCNT1 [HTRIdb; PMID 20554955]
- SP1 (Transcription factor Sp1) induces transcription of GCNT1 [HTRI, HTRIdb, DoRothEA confidence D; PMID 17530395]
- Binding partners, no direction known: GOLPH3 [HINT, IntAct; PMID 23027862, 34473204]

Intercellular roles and location: ecm, intracellular, transmembrane